Reaction: diphosphate + delta-cuprenene = (2E,6E)-farnesyl diphosphate
Mass and charge balanced.

The same reaction in each source database:
- MetaCyc: (2E,6E)-farnesyl diphosphate => delta-cuprenene + diphosphate
- ModelSEED: Farnesyldiphosphate = PPi + H+ + delta-cuprenene

Names: RXN-8431.c
EC numbers: 4.2.3; 4.2.3.-
Source identifiers: MetaCyc RXN-8431, ModelSEED rxn24918
MetaNetX MNXR122324
